Type: complex
Organism: Homo sapiens

Targets:
- [this complex] represses the expression of PUM3 by post transcriptional regulation. PMID 31320643
- [this complex] up-regulates messenger RNA (small molecule) by relocalization. PMID 32873578

Regulator: Cap-binding complex
Identifier: SIGNOR-C440
Members: NCBP2, NCBP1